Organism: Bos taurus
Type: enzyme
EC: 2.4.1.69, 2.4.1.344
General function: Involved in galactoside 2-alpha-L-fucosyltransferase ac
Specific function: Mediates the transfer of fucose to the terminal galactose on glycan chains of cell surface glycoproteins and glycolipids. The resulting epitope plays a role in cell-cell interaction including host-microbe interaction. Mediates interaction with intestinal microbiota influencing its composition. Creates a soluble precursor oligosaccharide FuC-alpha ((1,2)Galbeta-) called the H antigen, which is an essential substrate for the final step in the membrane-associated blood group antigen synthesis pathway.

Associated metabolites:
GDP-L-fucose

Pathways:
Protein glycosylation; Protein modification

Protein: Galactoside 2-alpha-L-fucosyltransferase 2 (gene FUT2, UniProt Q28113, BMDBP01326)